MNXR96598: CEPTC 18 0 18 0

Reaction: CDP-choline + Dag hs 18 0 18 0 = CMP + Pchol hs 18 0 18 0
Not balanced or not checked.

The same reaction in each source database:
- BiGG CEPTC_18_0_18_0 (CEPTC 18 0 18 0): CMP C9H12N3O8P + H+ + Pchol hs 18 0 18 0[c] = CDPcholine C14H25N4O11P2 + Dag hs 18 0 18 0[c]
